RHEA:67968: presqualene diphosphate + H2O = presqualene phosphate + phosphate + H(+)

Left side:
- presqualene diphosphate [presqualene diphosphate(3−)]: CHEBI:57310; formula C30H49O7P2, charge -3; SMILES CC(C)=CCC/C(C)=C/CC/C(C)=C/[C@H]1[C@H](COP(=O)([O-])OP(=O)([O-])[O-])[C@@]1(C)CC/C=C(\C)CCC=C(C)C
- H2O [water]: CHEBI:15377; formula H2O, charge 0; SMILES O
Right side:
- presqualene phosphate [presqualene monophosphate(2−)]: CHEBI:176803; formula C30H49O4P, charge -2; SMILES CC(C)=CCC/C(C)=C/CC/C(C)=C/[C@H]1[C@H](COP(=O)([O-])[O-])[C@@]1(C)CC/C=C(\C)CCC=C(C)C
- phosphate [hydrogenphosphate]: CHEBI:43474; formula HO4P, charge -2; SMILES O=P([O-])([O-])O
- H(+) [hydron]: CHEBI:15378; formula H, charge 1; SMILES [H+]
Reaction SMILES (left to right): CC(C)=CCC/C(C)=C/CC/C(C)=C/[C@H]1[C@H](COP(=O)([O-])OP(=O)([O-])[O-])[C@@]1(C)CC/C=C(\C)CCC=C(C)C.[H]O[H]>>CC(C)=CCC/C(C)=C/CC/C(C)=C/[C@H]1[C@H](COP(=O)([O-])[O-])[C@@]1(C)CC/C=C(\C)CCC=C(C)C.O=P([O-])([O-])O.[H+]
Status: approved, chemically balanced.
Cross-references: Reactome R-HSA-8952137.4

Enzymes curated in Swiss-Prot (5 proteins, 5 organisms):
- Homo sapiens (Human): PLPP6, Polyisoprenoid diphosphate/phosphate phosphohydrolase PLPP6 (Q8IY26; physiological direction left-to-right; experimental; PMID:16464866, PMID:19220020, PMID:20110354)
- Bos taurus (Bovine): PLPP6, Polyisoprenoid diphosphate/phosphate phosphohydrolase PLPP6 (Q58DI5; physiological direction left-to-right; by similarity)
- Danio rerio (Zebrafish) (Brachydanio rerio): plpp6, Polyisoprenoid diphosphate/phosphate phosphohydrolase PLPP6 (Q5TZ07; physiological direction left-to-right; by similarity)
- Mus musculus (Mouse): Plpp6, Polyisoprenoid diphosphate/phosphate phosphohydrolase PLPP6 (Q9D4F2; physiological direction left-to-right; by similarity)
- Rattus norvegicus (Rat): Plpp6, Polyisoprenoid diphosphate/phosphate phosphohydrolase PLPP6 (Q66H88; physiological direction left-to-right; by similarity)

Literature: PMID:16464866, PMID:20110354
